Kinetic measurements of one enzymatic reaction
Salmonella typhimurium: histidinol dehydrogenase (EC 1.1.1.23), hisD (P10370). Source: Mutagenesis of histidinol dehydrogenase reveals roles for conserved histidine residues (PMID 10353848).
  forward direction; recombinant; pH 9, 30 °C; concentration(L-Histidinol) 0.002 M, Km(L-Histidinol) 1.5e-05 ± 2.4e-06 M, Km(NAD+) 0.0011 ± 0.0002 M, concentration(NAD+) 0.01 M, kcat 13 s^-1
  forward direction
Salmonella typhimurium: histidinol dehydrogenase (EC 1.1.1.23), hisD (P10370). Source: Conserved cysteine residues of histidinol dehydrogenase are not involved in catalysis. Novel chemistry required for enzymatic aldehyde oxidation (PMID 8314784).
  forward direction; recombinant; pH 9.2, 30 °C; concentration(NAD+) 0 to 0.01 M, Km(L-Histidinol) 1.1e-05 ± 2.6e-06 M, kcat 16.7 s^-1, Km(NAD+) 0.0006 ± 0.0001 M, concentration(L-Histidinol) 0 to 0.002 M, Vmax 0.0003333 katal g^-1
  forward direction

Reaction: 2 NAD+ + H2O + L-Histidinol <-> 2 NADH + 2 H+ + L-Histidine (SABIO-RK)